SynGO synapse annotation of Ap3d1
GO-CAM causal activity model. Organism: Mus musculus.
Rationale: The authors used an antibody against AP-3 delta for immunofluorescence and immuno EM. The specificity of the antibody was confirmed using an AP-3 delta knockout mouse. Fig.3F: "AP-3 also labels a dendritic spine in the striatum (F)" Note: localization to postsynapse does not represent the majority of AP-3 delta in the synapse (Fig.4).. Experimental description: From the results, "Using this antibody, we performed immunoperoxidase reactions on Vibratome brain sections from control (WT) and AP-3-deficient Ap3dmh/mh (mocha) mouse brains".

Annotated activities:
1. activity of Ap3d1 [electron microscopy, immunodetection assay: PMID 20089890]
   occurs in: postsynapse (part of striatum) [PMID 20089890]

Gene products: Ap3d1